Type: small molecule
Organism: Homo sapiens

Curated causal relations that act on it:
1. HMGCS2 (Hydroxymethylglutaryl-CoA synthase, mitochondrial) up-regulates the quantity of [this small molecule] by chemical modification.
  Evidence (PMID 11479731; Homo sapiens): Mitochondrial 3-hydroxy-3-methylglutaryl-CoA synthase (mHMGS: EC 4.1.3.5) catalyses the first step of ketogenesis from acetyl-CoA and acetoacetyl-CoA and is considered to be the main control step in ketogenesis (Hegardt 1999).
2. acetoacetyl-CoA(4-) (small molecule) up-regulates the quantity of [this small molecule] as its precursor.
  Evidence (PMID 11479731; Homo sapiens): Mitochondrial 3-hydroxy-3-methylglutaryl-CoA synthase (mHMGS: EC 4.1.3.5) catalyses the first step of ketogenesis from acetyl-CoA and acetoacetyl-CoA and is considered to be the main control step in ketogenesis (Hegardt 1999).
3. acetyl-CoA(4-) (small molecule) up-regulates the quantity of [this small molecule] as its precursor.
  Evidence (PMID 11479731; Homo sapiens): Mitochondrial 3-hydroxy-3-methylglutaryl-CoA synthase (mHMGS: EC 4.1.3.5) catalyses the first step of ketogenesis from acetyl-CoA and acetoacetyl-CoA and is considered to be the main control step in ketogenesis (Hegardt 1999).
4. HMGCL (Hydroxymethylglutaryl-CoA lyase, mitochondrial) down-regulates the quantity of [this small molecule] by chemical modification.
  Evidence (PMID 8617516; Homo sapiens): 3-hydroxy-3-methylglutaryl CoA lyase (HL, EC 4.1.3.4) catalyzes the cleavage of 3-hydroxy-3-methylglutaryl CoA to acetoacetic acid and acetyl CoA, the final reaction of both ketogenesis and leucine catabolism.

Regulated entity: (3S)-3-hydroxy-3-methylglutaryl-CoA
Identifier: CHEBI:15467